Type: protein
Organism: Homo sapiens

Targets:
1. [this protein] up-regulates the activity of GNA12 by binding. PMID 31160049
2. [this protein] up-regulates the activity of GNA13 by binding. PMID 31160049, PMID 37742189
3. [this protein] up-regulates the activity of GNA14 by binding. PMID 31160049
4. [this protein] up-regulates the activity of GNA15 by binding. PMID 31160049, PMID 37742189
5. [this protein] up-regulates the activity of GNAI1 by binding. PMID 31160049
6. [this protein] up-regulates the activity of GNAI3 by binding. PMID 31160049
7. [this protein] up-regulates the activity of GNAO1 by binding. PMID 37742189
8. [this protein] up-regulates the activity of GNAQ by binding. PMID 31160049, PMID 37742189

Regulator: GALR2
Identifier: O43603
Protein name: Galanin receptor type 2